EC 4.1.2.28: 2-dehydro-3-deoxy-D-pentonate aldolase (BRENDA)
Reaction: 2-dehydro-3-deoxy-D-pentonate = pyruvate + glycolaldehyde
Class: Lyases > Carbon-carbon lyases > Aldehyde-lyases
Synonyms: 2-keto-3-deoxy-D-pentonate aldolase, 3-Deoxy-D-pentulosonic acid aldolase, aldolase, 2-keto-3-deoxy-D-pentonate
KEGG pathways: Pentose and glucuronate interconversions
MetaCyc pathways: D-xylose degradation IV; D-xylose degradation to ethylene glycol (engineered)

Protein in Pseudomonas sp.: studied in [Dahms 1974]
Natural substrates and products in Pseudomonas sp.: 2-dehydro-3-deoxy-D-pentonate -> ? (enzyme is involved in a new pathway of D-xylose metabolism) [Dahms 1974]
Substrates and products in Pseudomonas sp.: 2-dehydro-3-deoxy-D-pentonate -> pyruvate + glycolaldehyde (r, specific for D-isomer) [Dahms 1974]; 2-dehydro-3-deoxy-D-pentonate -> ? [Dahms 1974]
KM in Pseudomonas sp.: 0.97 mM for 2-dehydro-3-deoxy-D-pentonate [Dahms 1974]
Thermal stability in Pseudomonas sp.: thermolabile [Dahms 1974]

Protein in Escherichia coli: studied in [Liu 2013]
Application in Escherichia coli: synthesis (biosynthesis route for ethylene glycol production from D-xylose, consisting of conversion steps D-xylose to D-xylonate to 2-dehydro-3-deoxy-D-pentonate to glycoaldehyde to ethylene glycol. Implementation of the respective enzymes, D-xylose dehydrogenase, D-xylonate dehydratase, 2-dehydro-3-deoxy-D-pentonate aldolase, and glycoaldehyde reductase, in a metabolically engineered Escherichia coli, in which the D-xylose to D-xylulose reaction is prevented by disrupting the D-xylose isomerase gene, leads to a construct producing 11.7 g/l of ethylene glycol from 40.0 g/l of D-xylose) [Liu 2013]

References:
[Dahms 1974] Dahms, A.S. 3 deoxy-D-Pentulosonic acid aldolase and its role in a new pathway of D-xylose degradation (1974), Biochem. Biophys. Res. Commun., 60, 1433-1439.
[Liu 2013] Liu, H.; Ramos, K.R.; Valdehuesa, K.N.; Nisola, G.M.; Lee, W.K.; Chung, W.J. Biosynthesis of ethylene glycol in Escherichia coli (2013), Appl. Microbiol. Biotechnol., 97, 3409-3417.